# CRL3 E3 ubiquitin ligase complex, KLHL29 variant
Organism: Homo sapiens
Complex Portal accession: CPX-8147
Also called: BCR E3 ubiquitin ligase complex, KLHL29 variant; CRL3-KLHL29 complex
Assembly: Heterohexamer

E3 ubiquitin ligase which catalyzes the transfer of ubiquitin from an E2 enzyme to a substrate bound to a substrate receptor by promoting the formation of an isopeptide bond between the Ub carboxy-terminus and specific lysine side chains on the substrate.

Properties: The cullin protein (CUL3) acts as an assembly factor that provides a scaffold for assembly of a RING box-domain protein (RBX1) and a BTB (Bric-a-brac, Tramtrack, and Broad) domain-containing proteins as substrate receptor. The BTB adaptor domain dimerizes and recruits two CUL3 subunits into the CRL3 complex via an 8 amino acid N-terminal extension sequence of CUL3 which enables binding to the 3-box, a two-helix extension of the BTB domain, in a hydrophobic groove centrally located between the BTB and BACK domains of the adaptor. The BTB-containing proteins typically host a second protein-protein interaction domain, so that a single subunit functions as both adaptor and substrate-recognition module.

Gene Ontology: Cul3-RING ubiquitin ligase complex (GO:0031463); proteasome-mediated ubiquitin-dependent protein catabolic process (GO:0043161); ubiquitin protein ligase activity (GO:0061630); ubiquitin binding (GO:0043130)

Components:
- RBX1 (E3 ubiquitin-protein ligase RBX1, UniProt P62877), 2 copies
- CUL3 (Cullin-3, UniProt Q13618), 2 copies
- KLHL29 (Kelch-like protein 29, UniProt Q96CT2), 2 copies

EC: 2.3.2.32
Reactome: R-HSA-976101
Evidence: biological system reconstruction evidence based on inference from background scientific knowledge used in manual assertion (ECO:0005547)
References: PMID 35580799, PMID 24959344, PMID 29249570